Metabolic pathway of the compatible solute ectoine in H
A blueprint of ectoine metabolism from the genome of the industrial producer Halomonas elongata DSM 2581T. Karin Schwibbert, et al. Environ Microbiol. 2011 Aug;13(8):1973-1994. PMC3187862, F1

Metabolic pathway of the compatible solute ectoine in H. elongata. The degradation pathway is based on genetic and chromatographic analysis carried out in this study. Shown here is the hydrolysis of ectoine that leads directly to Nγ- and Nα-acetyl-l-2,4-diaminobutyric acid. For more details on DoeA activity see text. The depicted ectoine biosynthesis pathway is according to studies previously published (; ; ). LysC: aspartate kinase; Asd: β-aspartate-semialdehyde-dehydrogenase; EctB: l-2,4-diaminobutyric acid transaminase; EctA: l-2,4-diaminobutyric acid Nγ-acetyltransferase; EctC: ectoine synthase; EctD: ectoine hydroxylase; DoeA: ectoine hydrolase; DoeB: Nα-acetyl-l-2,4-diaminobutyric acid deacetylase; DoeD: l-2,4-diaminobutyric acid transaminase; DoeC: aspartate-semialdehyde dehydrogenase.
